ATP-dependent NAD(P)H-hydrate dehydratase
Rhea reaction RHEA:19017

Enzyme classification: EC 4.2.1.93, ATP-dependent NAD(P)H-hydrate dehydratase
Equation: (6S)-NADHX + ATP = ADP + phosphate + NADH + H(+)
Left side:
- (6S)-NADHX [(S)-NADHX(2−)]: CHEBI:64074; formula C21H29N7O15P2, charge -2; SMILES NC(=O)C1=CN([C@@H]2O[C@H](COP(=O)([O-])OP(=O)([O-])OC[C@H]3O[C@@H](n4cnc5c(N)ncnc54)[C@H](O)[C@@H]3O)[C@@H](O)[C@H]2O)[C@@H](O)CC1
- ATP [ATP(4−)]: CHEBI:30616; formula C10H12N5O13P3, charge -4; SMILES Nc1ncnc2c1ncn2[C@@H]1O[C@H](COP(=O)([O-])OP(=O)([O-])OP(=O)([O-])[O-])[C@@H](O)[C@H]1O
Right side:
- ADP [ADP(3−)]: CHEBI:456216; formula C10H12N5O10P2, charge -3; SMILES Nc1ncnc2c1ncn2[C@@H]1O[C@H](COP(=O)([O-])OP(=O)([O-])[O-])[C@@H](O)[C@H]1O
- phosphate [hydrogenphosphate]: CHEBI:43474; formula HO4P, charge -2; SMILES O=P([O-])([O-])O
- NADH [NADH(2−)]: CHEBI:57945; formula C21H27N7O14P2, charge -2; SMILES NC(=O)C1=CN([C@@H]2O[C@H](COP(=O)([O-])OP(=O)([O-])OC[C@H]3O[C@@H](n4cnc5c(N)ncnc54)[C@H](O)[C@@H]3O)[C@@H](O)[C@H]2O)C=CC1
- H(+) [hydron]: CHEBI:15378; formula H, charge 1; SMILES [H+]
Reaction SMILES (left to right): NC(=O)C1=CN([C@@H]2O[C@H](COP(=O)([O-])OP(=O)([O-])OC[C@H]3O[C@@H](N4C=NC5=C4N=CN=C5N)[C@H](O)[C@@H]3O)[C@@H](O)[C@H]2O)[C@@H](O)CC1.NC1=NC=NC2=C1N=CN2[C@@H]1O[C@H](COP(=O)([O-])OP(=O)([O-])OP(=O)([O-])[O-])[C@@H](O)[C@H]1O>>NC1=NC=NC2=C1N=CN2[C@@H]1O[C@H](COP(=O)([O-])OP(=O)([O-])[O-])[C@@H](O)[C@H]1O.O=P([O-])([O-])O.NC(=O)C1=CN([C@@H]2O[C@H](COP(=O)([O-])OP(=O)([O-])OC[C@H]3O[C@@H](N4C=NC5=C4N=CN=C5N)[C@H](O)[C@@H]3O)[C@@H](O)[C@H]2O)C=CC1.[H+]
Status: approved, chemically balanced.
Gene Ontology function: GO:0047453 ATP-dependent NAD(P)H-hydrate dehydratase activity
Cross-references: MetaCyc 4.2.1.93-RXN; KEGG R00129

Enzymes curated in Swiss-Prot (42 proteins, 41 organisms):
- Homo sapiens (Human): NAXD, ATP-dependent (S)-NAD(P)H-hydrate dehydratase (Q8IW45; experimental; PMID:30576410)
- Mus musculus (Mouse): Naxd, ATP-dependent (S)-NAD(P)H-hydrate dehydratase (Q9CZ42; experimental; PMID:21994945)
- Aedes aegypti (Yellowfever mosquito) (Culex aegypti): AAEL000673, ATP-dependent (S)-NAD(P)H-hydrate dehydratase (Q17NP0; by sequence model)
- Ajellomyces capsulatus (strain G186AR / H82 / ATCC MYA-2454 / RMSCC 2432) (Darling's disease fungus) (Histoplasma capsulatum): HCBG_01775, ATP-dependent (S)-NAD(P)H-hydrate dehydratase (C0NFV9; by sequence model)
- Anopheles darlingi (Mosquito): AND_008360, ATP-dependent (S)-NAD(P)H-hydrate dehydratase (E3XDZ8; by sequence model)
- Arabidopsis thaliana (Mouse-ear cress): At5g19150, ATP-dependent (S)-NAD(P)H-hydrate dehydratase (Q94AF2; by sequence model)
- Aspergillus fumigatus (strain ATCC MYA-4609 / CBS 101355 / FGSC A1100 / Af293) (Neosartorya fumigata): AFUA_2G10120, ATP-dependent (S)-NAD(P)H-hydrate dehydratase (Q4X1F8; by sequence model)
- Aspergillus nidulans (strain FGSC A4 / ATCC 38163 / CBS 112.46 / NRRL 194 / M139) (Emericella nidulans): AN5994, ATP-dependent (S)-NAD(P)H-hydrate dehydratase (Q5B0D6; by sequence model)
- Batrachochytrium dendrobatidis (strain JAM81 / FGSC 10211) (Frog chytrid fungus): BATDEDRAFT_10166, ATP-dependent (S)-NAD(P)H-hydrate dehydratase (F4NZ38; by sequence model)
- Bos taurus (Bovine): NAXD, ATP-dependent (S)-NAD(P)H-hydrate dehydratase (E1BNQ4; by similarity)
- Caenorhabditis briggsae: CBG06820, ATP-dependent (S)-NAD(P)H-hydrate dehydratase (A8X354; by sequence model)
- Caenorhabditis elegans: R107.2, ATP-dependent (S)-NAD(P)H-hydrate dehydratase (P32740; by sequence model)
- Candida albicans (strain SC5314 / ATCC MYA-2876) (Yeast): CAALFM_C602030CA, ATP-dependent (S)-NAD(P)H-hydrate dehydratase (Q59M69; by sequence model)
- Candida albicans (strain WO-1) (Yeast): CAWG_05164, ATP-dependent (S)-NAD(P)H-hydrate dehydratase (C4YSU5; by sequence model)
- Canis lupus familiaris (Dog) (Canis familiaris): NAXD, ATP-dependent (S)-NAD(P)H-hydrate dehydratase (E2QUI9; by similarity)
- Ciona intestinalis (Transparent sea squirt) (Ascidia intestinalis): Cin.36927, ATP-dependent (S)-NAD(P)H-hydrate dehydratase (F6RCC2; by sequence model)
- Coprinopsis cinerea (strain Okayama-7 / 130 / ATCC MYA-4618 / FGSC 9003) (Inky cap fungus) (Hormographiella aspergillata): CC1G_00865, ATP-dependent (S)-NAD(P)H-hydrate dehydratase (A8N8Z0; by sequence model)
- Cryptococcus deneoformans (strain JEC21 / ATCC MYA-565) (Cryptococcus neoformans var. neoformans serotype D): CNL05250, ATP-dependent (S)-NAD(P)H-hydrate dehydratase (Q5K8L4; by sequence model)
- Danio rerio (Zebrafish) (Brachydanio rerio): naxd, ATP-dependent (S)-NAD(P)H-hydrate dehydratase (F1Q575; by similarity)
- Dictyostelium discoideum (Social amoeba): DDB_G0290799, ATP-dependent (S)-NAD(P)H-hydrate dehydratase (Q54FJ9; by sequence model)
- Drosophila melanogaster (Fruit fly): Naxd, ATP-dependent (S)-NAD(P)H-hydrate dehydratase (Q9VVW8; by sequence model)
- Drosophila pseudoobscura pseudoobscura (Fruit fly): GA25285, ATP-dependent (S)-NAD(P)H-hydrate dehydratase (B5DHB2; by sequence model)
- Entamoeba histolytica (strain ATCC 30459 / HM-1:IMSS / ABRM): EHI_194450, ATP-dependent (S)-NAD(P)H-hydrate dehydratase (C4LZV8; by sequence model)
- Fusarium vanettenii (strain ATCC MYA-4622 / CBS 123669 / FGSC 9596 / NRRL 45880 / 77-13-4) (Fusarium solani subsp. pisi): NECHADRAFT_98759, ATP-dependent (S)-NAD(P)H-hydrate dehydratase (C7YKN8; by sequence model)
- Heterostelium pallidum (strain ATCC 26659 / Pp 5 / PN500) (Cellular slime mold) (Polysphondylium pallidum): PPL_12517, ATP-dependent (S)-NAD(P)H-hydrate dehydratase (D3BMU4; by sequence model)
- Ixodes scapularis (Black-legged tick) (Deer tick): ISCW003308, ATP-dependent (S)-NAD(P)H-hydrate dehydratase (B7PBI5; by sequence model)
- Macaca mulatta (Rhesus macaque): NAXD, ATP-dependent (S)-NAD(P)H-hydrate dehydratase (F7E727; by similarity)
- Mycosarcoma maydis (Corn smut fungus) (Ustilago maydis): UMAG_05844, ATP-dependent (S)-NAD(P)H-hydrate dehydratase (Q4P219; by sequence model)
- Nematostella vectensis (Starlet sea anemone): v1g162096, ATP-dependent (S)-NAD(P)H-hydrate dehydratase (A7RRZ8; by sequence model)
- Neurospora crassa (strain ATCC 24698 / 74-OR23-1A / CBS 708.71 / DSM 1257 / FGSC 987): NCU02513, ATP-dependent (S)-NAD(P)H-hydrate dehydratase (Q7SHU9; by sequence model)
- Parastagonospora nodorum (strain SN15 / ATCC MYA-4574 / FGSC 10173) (Glume blotch fungus) (Phaeosphaeria nodorum): SNOG_04206, ATP-dependent (S)-NAD(P)H-hydrate dehydratase (Q0UVK8; by sequence model)
- Pediculus humanus subsp. corporis (Body louse): PHUM417680, ATP-dependent (S)-NAD(P)H-hydrate dehydratase (E0VSF4; by sequence model)
- Phaeodactylum tricornutum (strain CCAP 1055/1): PHATRDRAFT_19831, ATP-dependent (S)-NAD(P)H-hydrate dehydratase (B7FXE8; by sequence model)
- Physcomitrium patens (Spreading-leaved earth moss) (Physcomitrella patens): PHYPADRAFT_121160, ATP-dependent (S)-NAD(P)H-hydrate dehydratase (A9RY03; by sequence model)
- Pongo abelii (Sumatran orangutan) (Pongo pygmaeus abelii): NAXD, ATP-dependent (S)-NAD(P)H-hydrate dehydratase (Q5R824; by similarity)
- Puccinia graminis f. sp. tritici (strain CRL 75-36-700-3 / race SCCL) (Black stem rust fungus): PGTG_19074, ATP-dependent (S)-NAD(P)H-hydrate dehydratase 2 (E3L9T1; by sequence model); PGTG_19583, ATP-dependent (S)-NAD(P)H-hydrate dehydratase 1 (E3LAQ9; by sequence model)
- Rattus norvegicus (Rat): Naxd, ATP-dependent (S)-NAD(P)H-hydrate dehydratase (D4AAT7; by similarity)
- Saccharomyces cerevisiae (strain ATCC 204508 / S288c) (Baker's yeast): NNR2, ATP-dependent (S)-NAD(P)H-hydrate dehydratase (P36059; by sequence model)
- Schizosaccharomyces pombe (strain 972 / ATCC 24843) (Fission yeast): SPCC61.03, ATP-dependent (S)-NAD(P)H-hydrate dehydratase (O94347; by sequence model)
- Sorghum bicolor (Sorghum) (Sorghum vulgare): Sb05g010020, ATP-dependent (S)-NAD(P)H-hydrate dehydratase (C5Y210; by sequence model)
- Vitis vinifera (Grape): VIT_05s0020g02800, ATP-dependent (S)-NAD(P)H-hydrate dehydratase (F6HDM2; by sequence model)

Literature: PMID:21994945, PMID:3061454
